Activation of Smo ( Hedgehog signaling pathway )

Organism: Drosophila melanogaster
Source: INOH (Pathway Commons 12)

References, PMID: 16596340, 15803137

Steps in order:

(1) Phosphorylation reaction
Smo => Smo {phosphorylated at 740, phosphorylated at 687, phosphorylated at 667}
Takes place in: endosome
Catalysed by: PKA catalytic subunit (Pka-C1) [cytoplasm]
References, PMID: 15616566, 16596340, 15803137, 18379584, 16339192
Follows, from another pathway: Signaling without Hh ( Hedgehog signaling pathway )
Followed by: step 2

(2) Phosphorylation reaction
Smo {phosphorylated at 667, phosphorylated at 740, phosphorylated at 687} => Smo {phosphorylated at 746, phosphorylated at 743, phosphorylated at 693, phosphorylated at 690, phosphorylated at 673, phosphorylated at 670, phosphorylated at 740, phosphorylated at 687, phosphorylated at 667}
Takes place in: endosome
Catalysed by: CK1 (dco) [cytosol]
References, PMID: 15616566, 16596340, 15803137
Followed by: step 3

(3) Translocation
Smo {phosphorylated at 667, phosphorylated at 746, phosphorylated at 743, phosphorylated at 693, phosphorylated at 690, phosphorylated at 673, phosphorylated at 670, phosphorylated at 740, phosphorylated at 687} [endosome] => Smo {phosphorylated at 746, phosphorylated at 743, phosphorylated at 693, phosphorylated at 690, phosphorylated at 673, phosphorylated at 670, phosphorylated at 740, phosphorylated at 687, phosphorylated at 667} [plasma membrane (integral to plasma membrane)]
References, PMID: 16596340, 15803137, 18379584

Participating genes (3): Pka-C1, dco, smo